Curated chemical-gene interactions, Comparative Toxicogenomics Database
Organism: Rattus norvegicus

The compound results in increased expression of mRNA:
- Alpl, Runx2, Sparc, Spp1 (PMID 21877759)

The compound results in decreased expression of mRNA:
- Cebpb, Cfd, Pparg (PMID 21877759)

The compound affects the activity of protein:
- Ces1e (PMID 37353134)

The compound results in increased activity of protein:
- Cyp1a1 (PMID 15895106)

Interactions in context:
- the compound inhibits the reaction [[Arachidonic Acid co-treated with ferric chloride] results in decreased activity of CES1 protein] (PMID 37353134)
- the compound inhibits the reaction [Hydrogen Peroxide results in decreased activity of CES1 protein] (PMID 37353134)

Effects on cell and tissue processes:
- the compound results in increased alkaline phosphatase activity, in Bone Marrow, Mesenchymal Stem Cells, Cells, Cultured (PMID 21877759)
- the compound results in decreased fat cell differentiation, in Bone Marrow, Mesenchymal Stem Cells, Cells, Cultured (PMID 21877759)
- the compound results in increased mesenchymal cell differentiation involved in bone development, in Bone Marrow, Mesenchymal Stem Cells, Cells, Cultured (PMID 21877759)

Compound: gallocatechol (MeSH C057580)
